Slc25a22 (MGI:MGI:1915517)
GO-CAM causal activity model. Organism: Mus musculus.

Other statements:
- Slc25a22 (located in mitochondrion (part of brain)) [high throughput direct assay: PMID 14651853]
- Slc25a22 (located in mitochondrion (part of heart)) [high throughput direct assay: PMID 14651853]
- Slc25a22 (located in mitochondrion (part of liver)) [high throughput direct assay: PMID 14651853]
- Slc25a22 (located in mitochondrion (part of metanephros)) [high throughput direct assay: PMID 14651853]
- Slc25a22 (located in mitochondrion) [high throughput direct assay: PMID 18614015]